Pathway figure: Ferroptosis by PI3K/Akt signaling pathway: a promising therapeutic axis in cancer
Paper: Regulation of ferroptosis by PI3K/Akt signaling pathway: a promising therapeutic axis in cancer. Hua Su, et al. Front Cell Dev Biol. 2024;12(NA). PMC10982379, F3
Candidate Homo sapiens genes, from OCR of the figure and alias matching: ANO1, PTEN, SLC7A11, GPX4

Caption: PI3K/Akt pathway-mediated NRF2 regulation inhibits ferroptosis
